NAD phosphorylation and transhydrogenation

Source: MetaCyc pathway diagram

Processes:
1. NADH + NADP+ + H+ [outer membrane-bounded periplasmic space] => NAD+ + H+ + NADPH
   catalysed by: NAD(P) transhydrogenase
2. NAD+ + ATP => NADP+ + H+ + ADP
   catalysed by: YJR049C (needs or is activated by Mn2+, Zn2+, Mg2+) (inhibited by mercuric chloride, NADPH, p-chloromercuribenzoate); NADH kinase / NAD kinase; YEL041W (needs or is activated by Ca2+, Co2+, Mn2+, Mg2+) (inhibited by Cu2+, mercuric chloride, Na+, Fe2+, Zn2+, Li+); NAD kinase; NAD kinase (inhibited by trifluoperazine, EDTA); NadK (needs or is activated by Mg2+) (inhibited by NADH, NADPH); YPL188W

Identifier: NADPHOS-DEPHOS-PWY-1
